Flavin-Adenine Dinucleotide
Salmo salar, Comparative Toxicogenomics Database, MeSH D005182

Effects on cell and tissue processes:
- [Dichlorodiphenyl Dichloroethylene affects riboflavin metabolic process] which results in increased abundance of Flavin-Adenine Dinucleotide, in Hepatocytes, Cells, Cultured (PMID 29148584)
